(indol-3-yl)acetate + 2-oxoglutarate + O2 = 2-oxindole-3-acetate + succinate + CO2
Rhea reaction RHEA:86963

Left side:
- (indol-3-yl)acetate [indole-3-acetate]: CHEBI:30854; formula C10H8NO2, charge -1; SMILES O=C([O-])Cc1c[nH]c2ccccc12
- 2-oxoglutarate [2-oxoglutarate(2−)]: CHEBI:16810; formula C5H4O5, charge -2; SMILES O=C([O-])CCC(=O)C(=O)[O-]
- O2 [dioxygen]: CHEBI:15379; formula O2, charge 0; SMILES O=O
Right side:
- 2-oxindole-3-acetate: CHEBI:188445; formula C10H8NO3, charge -1; SMILES O=C([O-])CC1C(=O)Nc2ccccc21
- succinate [succinate(2−)]: CHEBI:30031; formula C4H4O4, charge -2; SMILES O=C([O-])CCC(=O)[O-]
- CO2 [carbon dioxide]: CHEBI:16526; formula CO2, charge 0; SMILES O=C=O
Reaction SMILES (left to right): O=C([O-])CC1=CN/C2=C\C=C/C=C\12.O=C([O-])CCC(=O)C(=O)[O-].O=O>>O=C([O-])CC1C(=O)NC2=C\C=C/C=C\21.O=C([O-])CCC(=O)[O-].O=C=O
Status: approved, chemically balanced.
Cross-references: KEGG R12501

Literature: PMID:24094741
